Ortholog: tRNA nucleotidyltransferase (CCA-adding enzyme)
KEGG ortholog K00974
Symbol: cca
EC: 2.7.7.72, 3.1.3.-, 3.1.4.-

Reactions catalysed:
tRNA precursor + 2 CTP + ATP <=> tRNA with a 3' CCA end + 3 Diphosphate (R09382)
tRNA precursor + CTP <=> tRNA with a 3' cytidine + Diphosphate (R09383)
tRNA with a 3' cytidine + CTP <=> tRNA with a 3' CC end + Diphosphate (R09384)
tRNA with a 3' CC end + ATP <=> tRNA with a 3' CCA end + Diphosphate (R09386)

Diseases:
Sideroblastic anemia with B-cell immunodeficiency, periodic fevers, and developmental delay (H02670)

Functional classification:
KEGG Orthology (KO) > Brite Hierarchies > Protein families: genetic information processing > Transfer RNA biogenesis
Enzymes > 2. Transferases > 2.7  Transferring phosphorus-containing groups > 2.7.7  Nucleotidyltransferases > 2.7.7.72  CCA tRNA nucleotidyltransferase
Transfer RNA biogenesis > Eukaryotic type > 3'processing and CCA adding factors > CCA adding factors
Transfer RNA biogenesis > Prokaryotic type > 3'processing and CCA adding factors > CCA adding factors

Genes in model organisms:
Homo sapiens (human): TRNT1
Mus musculus (house mouse): Trnt1
Drosophila melanogaster (fruit fly): CG2100
Caenorhabditis elegans (nematode): hpo-31
Saccharomyces cerevisiae (budding yeast): CCA1
Arabidopsis thaliana (thale cress): AT1G22660
Escherichia coli K-12 MG1655: cca
Bacillus subtilis subsp. subtilis 168: cca
Rattus norvegicus (rat): 100911093, Trnt1
Danio rerio (zebrafish): trnt1
Schizosaccharomyces pombe (fission yeast): cca2, cca1
Oryza sativa japonica (Japanese rice): 4351629
Mycobacterium tuberculosis H37Rv: pcnA
Pseudomonas aeruginosa PAO1: cca
Synechocystis sp. PCC 6803: pcnB

Cross-references:
COG: COG0617
GO: 0004810 0016437

References:
Xiong Y and Steitz TA. A story with a good ending: tRNA 3'-end maturation by CCA-adding enzymes. Curr Opin Struct Biol 16:12-7 (2006) doi:10.1016/j.sbi.2005.12.001
Cudny H et al. Cloning, sequencing, and species relatedness of the Escherichia coli cca gene encoding the enzyme tRNA nucleotidyltransferase. J Biol Chem 261:6444-9 (1986) PMID:3009457
